Caption: Upregulation of multiple genes involved in morphine biosynthesis due to inoculation of a consortium of endophytes. SM1B (Acinetobacter) endophytes upregulated the expression of most of the genes of BIAs pathway except T6ODM and CODM whereas SM3B (Marmoricola sp.) inoculation upregulated the T6ODM and CODM. Consortium-inoculation (SM1B+SM3B) could enhance the morphine production by upregulating, the expression of most of the BIA biosynthetic genes (TYDC, NCS, 6OMT, CNMT, NMCH, SalSyn, SalR, SalAT, COR) involved in morphine biosynthesis to a greater extent, than that of single-inoculations. Expression of different genes was presented in square boxes. Red color of boxes indicate upregulated expression (intensity of red color shows the level of expression, i.e., more red more expression and vice versa), yellow color shows the level of expression in non-inoculated endophyte free control plants and light yellow color shows downregulated expression. Enzyme abbreviations: TyrAT, tyrosine aminotransferase; TYDC, tyrosine/ dopa decarboxylase; NCS, norcoclaurine synthase; 6OMT, (S)-norcoclaurine 6-O-methyltransferase; CNMT, (S)- coclaurine N-methyltransferase; NMCH, (S)-N-methylcoclaurine 3-hydroxylase; 4-OMT, (S)-30-hydroxy-N-methylcoclaurine 4-O-methyltransferase; DRS, 1,2-dehydroreticuline synthase; SalSyn, salutaridine synthase; SalR, salutaridine reductase; SalAT, salutaridinol 7-O-acetyltransferase; T6ODM, thebaine 6-O-demethylase; COR, codeinone reductase; CODM, codeine O-demethylase.
Paper: Endophytic Consortium With Diverse Gene-Regulating Capabilities of Benzylisoquinoline Alkaloids Biosynthetic Pathway Can Enhance Endogenous Morphine Biosynthesis in Papaver somniferum. Tania Ray, et al. Front Microbiol. 2019;10:925. PMC6503101, F7
Pathway figure: Upregulation of multiple genes involved in morphine biosynthesis due to inoculation of a consortium of endophytes
